Transferred to 7.2.4.1
EC 4.3.99.2
Class: Lyases > Carbon-nitrogen lyases > Other carbon-nitrogen lyases

## Comment
  Transferred entry: carboxybiotin decarboxylase. Now EC 7.2.4.1, carboxybiotin decarboxylase

## History
  EC 4.3.99.2 created 2008, deleted 2018
